1,8-dihydroxynaphthalene biosynthetic gene cluster (FunBGCs FBGC00728)

Organism: Berkleasmium sp. Dzf12

Genes, in cluster order
- scd (WYV77102.1; 179 aa, +): dehydratase SCD

References: PMID 38581278